Kinetic measurements of one enzymatic reaction
Homo sapiens: carbonyl reductase (NADPH) (EC 1.1.1.184).
  - forward direction; rate law Michaelis-Menten; recombinant; pH 6.8, 25 °C; concentration(unknown compound) 1.26e-07 to 2.52e-07 M, concentration(NADPH) 0.0001 M, kcat/Km(S-Nitrosoglutathione) 2.492e+05 M^-1 s^-1, Km(S-Nitrosoglutathione) 3.01e-05 ± 3.6e-06 M, kcat 7.5 ± 1.417 s^-1, concentration(S-Nitrosoglutathione) 0 to 0.00015 M
  - forward direction; rate law Michaelis-Menten; recombinant; pH 6.8, 25 °C; Km(S-Nitrosoglutathione) 2.7e-05 ± 8e-06 M, kcat/Km(S-Nitrosoglutathione) 1.5e+06 M^-1 s^-1, concentration(S-Nitrosoglutathione) 0 to 0.00015 M, concentration(unknown compound) 1.26e-07 to 2.52e-07 M, concentration(NADPH) 0.0001 M, kcat 40 ± 6.667 s^-1

Reaction: H+ + NADPH + S-Nitrosoglutathione <-> NADP+ + GSN (SABIO-RK)